Relations between molecules in a Homo sapiens pathway from Biofactoid.
Pathway Commons derived these pairs by rule from the database's reactions. Any PMIDs belong to those reactions, and may not test the pair.

Found in complexes with one another: EXOC6, RAB11A.

Genes (2): EXOC6, RAB11A

Pathway: Rab11 is required for lysosome exocytosis through the interaction with Rab3a, Sec15 and GRAB.